Kinetic measurements of one enzymatic reaction
Escherichia coli: beta-galactosidase (EC 3.2.1.23).
  forward direction; rate law Inhibition; pH 7, 25 °C; concentration(o-Nitrophenyl beta-D-galactopyranoside 6-phosphate) 0.002 M, Ki(Glycerol) 0.093 M
  forward direction; rate law Inhibition; pH 7, 25 °C; concentration(o-Nitrophenyl beta-D-galactopyranoside 6-phosphate) 0.002 M, Ki(2-Deoxy-D-galactose) 0.062 M
  forward direction; rate law Inhibition; pH 7, 25 °C; Ki(D-Fucose) 0.203 M, concentration(o-Nitrophenyl beta-D-galactopyranoside 6-phosphate) 0.002 M
Escherichia coli: beta-galactosidase (EC 3.2.1.23), lacZ (P00722). Source: The beta-galactosidase (Escherichia coli) reaction is partly facilitated by interactions of His-540 with the C6 hydroxyl of galactose (PMID 8662937).
  forward direction; pH 7, 25 °C; kcat/Km(o-Nitrophenyl beta-D-galactopyranoside 6-phosphate) 5.2e+06 M^-1 s^-1, Km(o-Nitrophenyl beta-D-galactopyranoside 6-phosphate) 0.00012 M, kcat 620 s^-1, concentration(o-Nitrophenyl beta-D-galactopyranoside 6-phosphate) 0.002 M
  forward direction
  forward direction; inhibited by L-Ribose; rate law Inhibition; pH 7, 25 °C; Ki(L-Ribose) 0.00024 M, Km(o-Nitrophenyl beta-D-galactopyranoside 6-phosphate) 0.00012 M, concentration(o-Nitrophenyl beta-D-galactopyranoside 6-phosphate) 0.002 M, kcat/Km(o-Nitrophenyl beta-D-galactopyranoside 6-phosphate) 5.2e+06 M^-1 s^-1, kcat 620 s^-1
  forward direction; inhibited by L-Ribose
  forward direction; inhibited by D-Galactono-1,5-lactone; rate law Inhibition; pH 7, 25 °C; Ki(D-Galactono-1,5-lactone) 0.00013 M, concentration(o-Nitrophenyl beta-D-galactopyranoside 6-phosphate) 0.002 M
  forward direction; inhibited by D-Galactono-1,5-lactone
  forward direction; inhibited by L-Arabonolactone; rate law Inhibition; pH 7, 25 °C; Ki(L-Arabonolactone) 0.016 M, concentration(o-Nitrophenyl beta-D-galactopyranoside 6-phosphate) 0.002 M
  forward direction; inhibited by L-Arabonolactone
  forward direction; inhibited by IPTG; rate law Inhibition; pH 7, 25 °C; concentration(o-Nitrophenyl beta-D-galactopyranoside 6-phosphate) 0.002 M, Ki(IPTG) 8.5e-05 M
  forward direction; inhibited by IPTG
  forward direction; inhibited by PETG; rate law Inhibition; pH 7, 25 °C; Ki(PETG) 1.5e-06 M, concentration(o-Nitrophenyl beta-D-galactopyranoside 6-phosphate) 0.002 M
  forward direction; inhibited by PETG
  forward direction; inhibited by Lactose; rate law Inhibition; pH 7, 25 °C; Ki(Lactose) 0.00121 M, concentration(o-Nitrophenyl beta-D-galactopyranoside 6-phosphate) 0.002 M
  forward direction; inhibited by Lactose
  forward direction; inhibited by D-Talose; rate law Inhibition; pH 7, 25 °C; Ki(D-Talose) 0.008 M, concentration(o-Nitrophenyl beta-D-galactopyranoside 6-phosphate) 0.002 M
  forward direction; inhibited by D-Talose
  forward direction; inhibited by Glycerol
  forward direction; inhibited by D-Glucose; rate law Inhibition; pH 7, 25 °C; concentration(o-Nitrophenyl beta-D-galactopyranoside 6-phosphate) 0.002 M, Ki(D-Glucose) 0.409 M
  forward direction; inhibited by D-Glucose
  forward direction; inhibited by D-Galactose; rate law Inhibition; pH 7, 25 °C; Ki(D-Galactose) 0.025 M, concentration(o-Nitrophenyl beta-D-galactopyranoside 6-phosphate) 0.002 M
  forward direction; inhibited by D-Galactose
  forward direction; inhibited by 2-Deoxy-D-galactose
  forward direction; inhibited by D-Fucose
  forward direction; inhibited by L-Arabinose; rate law Inhibition; pH 7, 25 °C; concentration(o-Nitrophenyl beta-D-galactopyranoside 6-phosphate) 0.002 M, Ki(L-Arabinose) 0.217 M
  forward direction; inhibited by L-Arabinose
  forward direction; pH 7, 25 °C; concentration(o-Nitrophenyl beta-D-galactopyranoside 6-phosphate) 0.002 M, kcat 39 s^-1, Km(o-Nitrophenyl beta-D-galactopyranoside 6-phosphate) 0.00057 M
Escherichia coli: 6-phospho-beta-glucosidase (EC 3.2.1.86).
  forward direction; rate law Michaelis-Menten; recombinant; pH 7.5, 25 °C; kcat 11 s^-1, kcat/Km(o-Nitrophenyl beta-D-galactopyranoside 6-phosphate) 1.9e+04 M^-1 s^-1, Km(o-Nitrophenyl beta-D-galactopyranoside 6-phosphate) 0.0006 M
Lactobacillus casei: 6-phospho-beta-galactosidase (EC 3.2.1.85).
  forward direction; rate law Michaelis-Menten; recombinant; pH 7.5, 25 °C; kcat 57 s^-1, kcat/Km(o-Nitrophenyl beta-D-galactopyranoside 6-phosphate) 4.4e+04 M^-1 s^-1, Km(o-Nitrophenyl beta-D-galactopyranoside 6-phosphate) 0.0013 M
Lactococcus lactis subsp. cremoris: 6-phospho-beta-galactosidase (EC 3.2.1.85). Source: Beta-D-phosphogalactoside galactohydrolase from Streptococcus cremoris HP: purification and enzyme properties (PMID 4204438).
  forward direction; rate law Michaelis-Menten; pH 7, 37 °C; concentration(o-Nitrophenyl beta-D-galactopyranoside 6-phosphate) 0.000124 to 0.0058 M, concentration(unknown compound) 0.049 mg/ml, Vmax 0.0003967 mol s^-1 g^-1, Km(o-Nitrophenyl beta-D-galactopyranoside 6-phosphate) 0.000588 M
  forward direction; rate law Competitive product inhibition; pH 7, 37 °C; concentration(D-Galactose 6-phosphate) 0.0005 to 0.003 M, Ki(D-Galactose 6-phosphate) 0.0075 M, concentration(o-Nitrophenyl beta-D-galactopyranoside 6-phosphate) 0.000124 to 0.0005 M, concentration(unknown compound) 0.049 mg/ml
Lactococcus lactis subsp. lactis: 6-phospho-beta-galactosidase (EC 3.2.1.85).
  forward direction; rate law Michaelis-Menten; recombinant; pH 7.5, 25 °C; kcat 83 s^-1, kcat/Km(o-Nitrophenyl beta-D-galactopyranoside 6-phosphate) 2.08e+05 M^-1 s^-1, Km(o-Nitrophenyl beta-D-galactopyranoside 6-phosphate) 0.0004 M
Lactococcus lactis subsp. lactis: 6-phospho-beta-galactosidase (EC 3.2.1.85). Source: Plasmid linkage of the D-tagatose 6-phosphate pathway in Streptococcus lactis: effect on lactose and galactose metabolism (PMID 6294064).
  forward direction
Lactococcus lactis subsp. lactis: 6-phospho-beta-galactosidase (EC 3.2.1.85), lacG (P11546). Source: Engineering the active center of the 6-phospho-beta-galactosidase from Lactococcus lactis (PMID 10906347).
  forward direction; recombinant; pH 7.5, 22 °C; kcat/Km(o-Nitrophenyl beta-D-galactopyranoside 6-phosphate) 6.5 ± 0.1667 M^-1 s^-1, kcat 0.0035 ± 0.0025 s^-1, concentration(o-Nitrophenyl beta-D-galactopyranoside 6-phosphate) 4e-05 to 0.002 M, Km(o-Nitrophenyl beta-D-galactopyranoside 6-phosphate) 0.00054 ± 8e-05 M
  forward direction
Staphylococcus aureus: 6-phospho-beta-galactosidase (EC 3.2.1.85).
  forward direction; rate law Michaelis-Menten; recombinant; pH 7.5, 25 °C; kcat 63 s^-1, kcat/Km(o-Nitrophenyl beta-D-galactopyranoside 6-phosphate) 1.05e+05 M^-1 s^-1, Km(o-Nitrophenyl beta-D-galactopyranoside 6-phosphate) 0.0006 M
  forward direction; rate law Competitive product inhibition; recombinant; pH 7.5, 25 °C; Ki(D-Galactose 6-phosphate) 0.005 M
  forward direction; rate law Competitive inhibition; recombinant; pH 7.5, 25 °C; Ki(p-Nitrophenyl beta-D-thiogalactoside 6-phosphate) 0.0008 M
  forward direction; rate law Competitive inhibition; recombinant; pH 7.5, 25 °C; Ki(p-Nitrophenyl beta-D-thioglucoside 6-phosphate) 0.0021 M
Streptococcus mutans: 6-phospho-beta-galactosidase (EC 3.2.1.85), lacG (P50978). Source: Regulation of lactose catabolism in Streptococcus mutans: purification and regulatory properties of phospho-beta-galactosidase (PMID 33899).
  forward direction; rate law Michaelis-Menten; pH 6.5, 37 °C; concentration(o-Nitrophenyl beta-D-galactopyranoside 6-phosphate) 0 to 0.012 M, Km(o-Nitrophenyl beta-D-galactopyranoside 6-phosphate) 0.00019 M, concentration(unknown compound) 0.00125 mg/ml
  forward direction; inhibited by Phosphoenolpyruvate; rate law Allosteric inhibition; pH 6.5, 37 °C; IC50(Phosphoenolpyruvate) 0.0028 M, concentration(o-Nitrophenyl beta-D-galactopyranoside 6-phosphate) 0.0002 M, Hill coefficient(Phosphoenolpyruvate) 3, concentration(unknown compound) 0.00125 mg/ml, concentration(Phosphoenolpyruvate) 0 to 0.005 M, Ki(Phosphoenolpyruvate) 0.00019 M
  forward direction; inhibited by ATP; rate law Competitive inhibition; pH 6.5, 37 °C; concentration(unknown compound) 0.00125 mg/ml, concentration(o-Nitrophenyl beta-D-galactopyranoside 6-phosphate) 5e-05 to 0.0004 M, Ki(ATP) 0.00055 M, concentration(ATP) 0 to 0.001 M
  forward direction; rate law Feed-back inhibition; pH 6.5, 37 °C; Ki(D-Galactose 6-phosphate) 0.0016 M, concentration(o-Nitrophenyl beta-D-galactopyranoside 6-phosphate) 0.0001 to 0.0004 M, concentration(unknown compound) 0.00125 mg/ml, concentration(D-Galactose 6-phosphate) 0 to 0.004 M

Reaction: H2O + o-Nitrophenyl beta-D-galactopyranoside 6-phosphate <-> D-Galactose 6-phosphate + o-Nitrophenol (SABIO-RK)